Metabolic rewiring in melanoma
Metabolic rewiring in melanoma. Boris I. Ratnikov, et al. Oncogene. 2017 Jan 12;36(2):147-157. PMC5140782, F1

Pathway end products are shown in green, factors affecting expression of metabolic genes or their regulators in blue (letters and arrows). OIS – oncogene induced senescence. Allosteric activation of PKM2 by serine is shown as red arrow. Metabolic enzyme and metabolite carrier names are in red. Glutamate as the major metabolite participating in both influx and outflow of glutamine carbon from the TCA cycle is shown in red bold letters and is also underlined. Dotted arrows indicate multistep reactions.Metabolic pathways: 1. Glycolysis, 2. Pentose phosphate pathway, 3. Serine and glycine biosynthesis, 4. Folate pathway, 5. Gluconeogenesis, 6. Tricarboxylic (TCA) acid cycle, 7. Fatty acid biosynthesis, 8. Proline biosynthesis: a – from glutamate, b – from arginine.Metabolites: G6P – glucose 6 phosphate, F6P – fructose 6 phosphate, GA3P – glyceraldehyde 3 phosphate, PEP – phosphoenolpyruvate, OAA – oxaloacetate, DHF – dihydrofolate, THF – tetrahydrofolate, me-THF - 5,10-methylene-THF, F-THF - 10-formyltetrahydrofolate, P5C – pyrroline-5 carboxylate,Genes: GLUT1 (SLC2A1) - facilitated glucose transporter member 1, PHGDH - phosphoglycerate dehydrogenase, SHMT1&2 – serine hydroxylmethyl transferases 1 (cytosolic) and 2 (mitochondrial), GCS – glycine cleavage system, DHFR – dihydrofolate reductase, PKM2 – pyruvate kinase isoform M2, PCK1 - phosphoenolpyruvate carboxykinase, LDHA – lactate dehydrogenase A, GOT1 and 2 – glutamate to oxaloacetate aminotransferase isoforms 1 and 2, MCP 1 and 2 – mitochondrial pyruvate carriers 1 and 2, PDH – pyruvate dehydrogenase complex, PDK1 – pyruvate dehydrogenase kinase, PDP2 - pyruvate dehydrogenase phosphatase 2, ASNS – asparagine synthetase, IDH1&2 – isocitate dehydrogenases 1 (cytosolic and peroxisomal) and 2 (mitochondrial), GLS – kidney type glutaminase, GLUD1 – glutamate dehydrogenase 1, GPT2 – glutamate to pyruvate aminotransferase 2, PYCR – pyrroline-5 carboxylate reductase: 1 – isoform 1, 2 – isoform 2, 3 – isoform 3, OAT – ornithine aminotransferase, SLC1A5 – glutamine plasma membrane carrier.

Possible Homo sapiens genes, matched automatically to the figure's text: SHMT1, PHGDH, DHFR, LDHA, MYC, MPC1, MPC2, PDP2, PDK1, PYCR2, PYCR1, GOT2, IDH1, GPT2, GLS, GLUD1, OAT, PYCR3, GOT1, PCK1, ASNS, SLC1A5
Possible Mus musculus genes, matched automatically to the figure's text: Shmt1, Phgdh, Dhfr, thf, Ldha, Myc, Mpc1, Mpc2, Pdp2, Pdk1, Pycr2, Pycr1, Got2, Idh1, Gpt2, Gls, Glud1, Oat, Pycr3, Got1, Pck1, Asns, Slc1a5
